Kulyashov2020 - Genome-Scale Metabolic Model for Geobacillus icigianus (BioModels BIOMD0000001091): Propanoate metabolism
Organism: Geobacillus icigianus
20 reactions and 48 genes.
The model assigns no subsystems; reactions are grouped by the KEGG pathway of their KEGG reaction, so a group may be only a fragment of its pathway.

1. 3-Oxopropanoate:NAD+ oxidoreductase (decarboxylating, CoA-acetylating), EC 1.2.1.18, 1.2.1.27
   CoA + 3-Oxopropanoate + NAD ⇌ Acetyl-CoA + CO2 + NADH  (cytosol)
   Genes: EP10_06265 or KFX34732.1

2. Malonyl-CoA:pyruvate carboxytransferase, EC 2.1.3.1
   Malonyl-CoA + Pyruvate ⇌ Acetyl-CoA + Oxaloacetate  (cytosol)
   Genes: EP10_14800

3. Acetyl-CoA:acetyl-CoA C-acetyltransferase, EC 2.3.1.9
   2 Acetyl-CoA ⇌ Acetoacetyl-CoA + CoA  (cytosol)
   Genes: EP10_13755 or (EP10_03775 and EP10_12565 and EP10_18145 and EP10_17490) or (KFX35511.1 and EP10_17490 and KFX31217.1 and EP10_18145 and EP10_12565 and KFX31820.1 and EP10_03775 and KFX31002.1)

4. Acetyl-CoA:carbon-dioxide ligase (ADP-forming), EC 6.4.1.2
   Acetyl-CoA + ATP + H2CO3 ⇌ ADP + H+ + Malonyl-CoA + Phosphate  (cytosol)
   Genes: KFX33665.1

5. 3-oxopropanoate:NADP+ oxidoreductase (CoA-malonylating), EC 1.2.1.-, 1.2.1.18, 1.2.1.75
   CoA + 3-Oxopropanoate + NADP ⇌ H+ + Malonyl-CoA + NADPH  (cytosol)
   Genes: EP10_17245 and KFX31171.1

6. (S)-2-Methyl-3-oxopropanoyl-CoA:pyruvate carboxyltransferase, EC 2.1.3.1
   D-methylmalonyl-CoA + Pyruvate ⇌ Oxaloacetate + Propionyl-CoA  (cytosol)
   Genes: EP10_14800

7. propanoyl-CoA:oxaloacetate C-propanoyltransferase (thioester-hydrolysing, 1-carboxyethyl-forming), EC 2.3.3.5, 4.1.3.31
   H2O + Oxaloacetate + Propionyl-CoA → 2-Methylcitrate + CoA + H+  (cytosol)
   Genes: KFX36752.1

8. propanoyl-CoA:phosphate propanoyltransferase, EC 2.3.1.8, 2.3.1.222, 2.3.1.-
   Phosphate + Propionyl-CoA ⇌ CoA + Propionyl phosphate  (cytosol)
   Genes: EP10_13215

9. ATP:propanoate phosphotransferase, EC 2.7.2.15, 2.7.2.1
   ATP + Propionate ⇌ ADP + Propionyl phosphate  (cytosol)
   Genes: KFX30992.1 and EP10_18095

10. Propanoate:CoA ligase (ADP-forming), EC 6.2.1.13
   ATP + CoA + Propionate ⇌ ADP + Phosphate + Propionyl-CoA  (cytosol)
   Genes: EP10_13895

11. Succinate:CoA ligase (ADP-forming), EC 6.2.1.5
   ATP + CoA + Succinate ⇌ ADP + Phosphate + Succinyl-CoA  (cytosol)
   Genes: EP10_16910 and EP10_16905

12. (R)-Methylmalonyl-CoA CoA-carbonylmutase, EC 5.4.99.2
   L-methylmalonyl-CoA ⇌ Succinyl-CoA  (cytosol)
   Genes: KFX30979.1 and EP10_13785 and KFX31826.1 and KFX30978.1

13. 3-Hydroxypropionyl-CoA hydro-lyase, EC 4.2.1.17, 4.2.1.116
   3-Hydroxypropanoyl-CoA ⇌ H2O + Acrylyl-CoA  (cytosol)
   Genes: EP10_18135 and KFX34218.1 and KFX33335.1 and EP10_06060 and EP10_09775 and KFX31668.1 and EP10_12550 and KFX33662.1 and KFX34694.1 and KFX32533.1 and EP10_14565 and KFX31000.1 and EP10_12545 and KFX32534.1

14. beta-alanyl-CoA ammonia-lyase (acryloyl-CoA-forming), EC 4.3.1.6
   beta-Alanyl-CoA ⇌ NH3 + Acrylyl-CoA  (cytosol)
   Genes: KFX34239.1 and EP10_07380

15. glycerone-phosphate phosphate-lyase (methylglyoxal-forming), EC 4.2.3.3
   Glycerone-phosphate → 2-Oxopropanal + Phosphate  (cytosol)
   Genes: KFX34151.1 and EP10_07450

16. ATP:propanoate adenylyltransferase, EC 6.2.1.1, 6.2.1.17
   Propionyladenylate + PPi → ATP + Propionate  (cytosol)
   Genes: EP10_13895

17. Methylmalonyl-CoA epimerase, EC 5.1.99.1
   L-methylmalonyl-CoA ⇌ D-methylmalonyl-CoA  (cytosol)
   Genes: EP10_18550

18. (S)-Methylmalonyl-CoA hydrolase, EC 3.1.2.17
   H2O + D-methylmalonyl-CoA ⇌ CoA + H+ + Methylmalonate  (cytosol)
   Genes: KFX36420.1 and EP10_01450

19. Propionyladenylate:CoA propionyltransferase, EC 6.2.1.1, 6.2.1.17
   CoA + Propionyladenylate → AMP + H+ + Propionyl-CoA  (cytosol)
   Genes: EP10_13895

20. 2-Hydroxybutyrate:NAD+ oxidoreductase, EC 1.1.1.27
   2-Hydroxybutyrate + NAD ⇌ 2-Oxobutyrate + H+ + NADH  (cytosol)
   Genes: EP10_05275

Genes: EP10_14800, EP10_06265, KFX34732.1, EP10_13755, EP10_03775, EP10_12565, EP10_18145, EP10_17490, KFX35511.1, KFX31217.1, KFX31820.1, KFX31002.1, KFX36752.1, EP10_16910, EP10_16905, EP10_18135, KFX34218.1, KFX33335.1, EP10_06060, EP10_09775, KFX31668.1, EP10_12550, KFX33662.1, KFX34694.1, KFX32533.1, EP10_14565, KFX31000.1, EP10_12545, KFX32534.1, EP10_17245, KFX31171.1, KFX34151.1, EP10_07450, KFX34239.1, EP10_07380, EP10_13215, EP10_13895, EP10_18550, KFX30979.1, EP10_13785, KFX31826.1, KFX30978.1, KFX33665.1, KFX30992.1, EP10_18095, KFX36420.1, EP10_01450, EP10_05275